EIF5A2: pathway-derived functional interactions
Reactome functional interaction network. Organism: Homo sapiens.

EIF5A2 is acted on by [catalysis] DHPS, DOHH.